EC 3.1.31.1: micrococcal nuclease (BRENDA) (part 1 of 5)
Reaction: endonucleolytic cleavage to nucleoside 3'-phosphates and 3'-phosphooligonucleotide end-products
Class: Hydrolases > Acting on ester bonds > Endoribonucleases that are active with either ribo- or deoxyribonucleic acids and produce 3'-phosphomonoesters
Synonyms: AtTSN1, AtTSN2, EC 3.1.4.7, Epstein-Barr virusencoded transcription factor 2 co-activator p100, HsTSN, micrococcal DNase, micrococcal endonuclease, Micrococcal nuclease, MN, MN ase, MNase, Nuc, NUC1, Nuc2, nucB, nuclease 8V, nuclease T, nuclease T', nuclease, micrococcal, nuclease, staphylococcal, NucM, P100, PaTSN, PfTSN, ribonucleate (deoxyribo-nucleate) 3'-nucleotidohydrolase, ribonucleate (deoxyribonucleate) 3'-nucleotidohydrolase, S. aureus nuclease, SNA, snake venom phosphodiesterase, SNase, SNAseR, SND1, spleen endonuclease, spleen phosphodiesterase, staph nuclease, staphylococcal nuclease, Staphylococcal nuclease A, Staphylococcal nuclease domain containing-1, staphylococcal nuclease domain-containing 1, staphylococcal nuclease domain-containing protein 1, staphylococcus aureus nuclease, staphylococcus aureus nuclease B, Staphylococcus aureus nuclease homologue, thermonuclease, TNase, TSN, tudor staphylococcal nuclease, Tudor-SN

Protein in Staphylococcus aureus: var.aureus [Alexander 1961]; studied in [Reddi 1967, Sulkowski 1966, Taniuchi 1966, Cotton 1971, Anfinsen 1971, Wilchek 1974, Guisan 1981, Cozzone 1983, Cecchini 1988, Wang 1990, Fink 1993, Libson 1994, Xie 1994, Eftink 1996, Uversky 1998a, Hynes 1994, Hinck 1996, Yuanhe 1997, Uversky 1998b, Faria 2004, Sienkiewicz 2007, Chow 2008, Chouayekh 2009, Volkening 2009, Zhou 2010]; studied in [Wang 2011, Li 2010, Tremillon 2010, Peng 2014, Wang 2012, Talla 2013, Spencer 2013, He 2013, Nikitina 2013, Mino 2013, Pais 2012, Roche 2013, Chen 2012]; 209P [Okabayashi 1974]; ATCC 6538P [Vakil 1984]; nuc (P00644) [Wall 1997, Shan 2007, Allan 2012, Erlkamp 2014]; mutants L25A L36A 61G62 I72A 90P91 Y91A I92A Y93A 94A95 L103G 103A104 G107V L108A L125A L125G [Creighton 1994]; unfolded enzyme [Maki 2007]; nuc (P00644) (unfolded enzyme) [Fitzkee 2008]; native state protein and engineered proteins showing a disordered state under physiological conditions [Onitsuka 2008]; Korean Culture Center of Microorganisms, Korea [Kwon 2009]; a community-acquired CA-MRSA strain, gene nuc [Berends 2010]; gene nuc1 [Tang 2011]; A0A0H3JPX6, nuc (Q7A6P2) (A0A0H3JPX6: gene nuc2; strain N315, gene nuc2; nuc (Q7A6P2): gene nuc1; gene nuc1) [Beenken 2012]; several strains and isolates [Olson 2013]; A0A0H3JPX6, nuc (Q7A6P2) (A0A0H3JPX6: gene nuc2; strain RN4220, gene nuc2; nuc (Q7A6P2): gene nuc1; strain RN4220, gene nuc1) [Hu 2013]; A0A0H3JPX6, nuc (Q7A6P2) (A0A0H3JPX6: gene nuc2; different USA300 strains, SF8300 and LAC, RN4220, MW2, TCH1516, COL and UAMS-1, gene nuc2; nuc (Q7A6P2): gene nuc1; different USA300 strains, SF8300 and LAC, RN4220, MW2, TCH1516, COL and UAMS-1, gene nuc1) [Kiedrowski 2014]
Reaction and mechanism in Staphylococcus aureus: endonucleolytic cleavage to nucleoside 3'-phosphates and 3'-phosphooligonucleotide end-products (mechanism) [Cotton 1971, Anfinsen 1971]
Natural substrates and products in Staphylococcus aureus: staphylococcal nuclease R, an analogue of the enzyme has the same activity and structural feature as the wild type enzyme [Yuanhe 1997]; poly-his-nuclease R can be used both for removal of contaminated DNA and RNA and for separating the enzyme from target proteins [Yuanhe 1997]; DNA + H2O -> 3'-deoxymononucleotides + dinucleotides [Volkening 2009, Kwon 2009]; micrococcal nuclease induces double-strand breaks within nucleosome linker regions, and with more extensive digestion, single-strand nicks within the nucleosome itself [Li 2010]; the enzyme cuts nucleosomal DNA asymmetrically, predominantly in the A/T sequences closest to the nucleosome core/linker junctions. The extent of chromatosomal DNA protected by histone H1 depends on the nucleotide sequence in the linker DNA, overview [Nikitina 2013]
Substrates and products in Staphylococcus aureus: DNA + H2O -> 3'-deoxymononucleotides + dinucleotides (product: + oligonucleotides terminated by 3'-phosphate, produced only in incomplete digestion) [Alexander 1961]; inhibition when a 5'-phosphomonoester end group is present in an oligonucleotide [Alexander 1961]; best substrates oligonucleotides with a 3'-phosphomonoester end group [Alexander 1961]; enzyme does not cleave the 2',3'-cyclic phosphate derivates of the ribonucleosides [Alexander 1961]; RNA + H2O -> nucleoside 3'-phosphates + dinucleotides (product: dinucleotides terminated by 3'-phosphates) [Alexander 1961]; T2 DNA + H2O -> ? [Alexander 1961]; DNA + H2O -> 3'-deoxymononucleotides + dinucleotides [Reddi 1967, Taniuchi 1966, Wilchek 1974, Guisan 1981, Vakil 1984, Wang 1990, Chouayekh 2009]; RNA + H2O -> nucleoside 3'-phosphates + dinucleotides (product: nucleoside 3'-phosphates of both purines and pyrimidines) [Reddi 1967]; RNA + H2O -> nucleoside 3'-phosphates + dinucleotides [Taniuchi 1966, Anfinsen 1971, Wilchek 1974, Guisan 1981, Vakil 1984]; 3'-O-acetylnitrophenyl-pdT + H2O -> ? [Anfinsen 1971]; 5'-chloromethyl-pdTp-nitrophenyl + H2O -> ? [Anfinsen 1971]; 5'-O-acetyl-dTp-nitrophenyl + H2O -> ? [Anfinsen 1971]; 5'-sulfate-dTp-nitrophenyl + H2O -> ? [Anfinsen 1971]; DNA + H2O -> 3'-deoxymononucleotides + dinucleotides (in native DNA Xp-dTp and Xp-dAp bonds are preferentially attached in denaturated DNA random cleavage) [Anfinsen 1971]; DNA + H2O -> 3'-deoxymononucleotides + dinucleotides (denaturated DNA is hydrolyzed more rapidly than native DNA) [Anfinsen 1971]; dTp-nitrophenyl + H2O -> ? [Anfinsen 1971]; methyl-pdTp-nitrophenyl + H2O -> ? [Anfinsen 1971]; specificity [Anfinsen 1971]; nitrophenyl-pdT + H2O -> ? [Anfinsen 1971]; nitrophenyl-pdTp + H2O -> ? [Anfinsen 1971]; nitrophenyl-pdTpdTp-nitrophenyl + H2O -> ? [Anfinsen 1971]; substrate masking: binding of RNA by EGTA-inactivated enzyme results in artifactual inhibition of RNA processing [Wang 1990]; ss-DNA + H2O -> ? (single strand salmon sperm DNA, obtained by boiling for 30 min and rapid cooling on ice) [Shan 2007]; ssDNA + H2O -> ? (single stranded salmon sperm DNA) [Onitsuka 2008]; label-free and sensitive detection of micrococcal nuclease activity using DNA-scaffolded silver nanoclusters as a fluorescence indicator, evaluation of the quantitative method, overview. The ssDNA is introduced as the enzyme substrate and also as the scaffold for the synthesis of the silver nanoclusters. Since the ssDNA probe P3 acts not only as the substrate for MNase, but also as the scaffold for the silver nanoclusters, the concentration of P3 is obviously a critical factor for the MNase assay. With an increase in P3 concentration, the fluorescence intensity increases either in the presence or absence of the enzyme [Peng 2014]
Substrates and products in Staphylococcus aureus: method development for an ultra-high sensitive and selective fluorescent sensing platform for the enzyme based on enzyme-induced DNA strand scission and the difference in affinity of graphene oxide for single-stranded DNA containing different numbers of bases in length, overview. The adsorption of the dye-labeled ssDNA on graphene oxide makes the dyes close proximity to graphene oxide surface resulting in high efficiency quenching of fluorescence of the dyes. Conversely, and very importantly, in the presence of MNase, it cleaves the dye-labeled ssDNA into small fragments. Substrates are commercial and 6-carboxyfluorescein (FAM)-labeled: 20-mer ssDNA with a sequence of 5'-FAM-TATATGGATGATGTGGTATT-3', 10-mer ssDNA with a sequence of 5'FAM-TATATGGATG-3', and 5-mer ssDNA with a sequence of 5'FAM-TATAT-3' [He 2013]; substrates are chicken and recombinant frog chromatins, as well as mixture of two plasmid DNAs, one harbouring a 10841-bp segment of sheep DNA containing the beta-lactoglobulin gene and the other harbouring a 13626-bp segment of Saccharomyces cerevisiae DNA incorporating a late-firing replication yeast replication origin, reconstituted with limiting amounts of core histones by salt gradient dialysis. Chromatins, prepared by reconstitution with either chicken or frog histones, are digested to mononucleosomes using micrococcal nuclease, identification of the locations and quantification of the strength of both the chicken or frog histone octamer binding sites on each DNA, the enzyme shows sequence specificity in its preferred cleavage sites with a preference to cut at sites centred on A/T-containing dinucleotides, and comparison to the activity of caspase-activated DNase, overview; products: (not stated) [Allan 2012]; nucleosomal DNA sizes varying between 147 and 155 bp, the positions of the MNase cuts reflect positions of the A-T pairs rather than the nucleosome core/linker junctions. But a combined treatment with the enzyme and exonuclease III overcomes the enzyme's sequence preference producing nucleosomal DNA trimmed symmetrically and precisely at the core/linker junctions regardless of the underlying DNA sequence, overview. Digestion of the nucleosomes containing CATG tetranucleotide at different positions in relation to the core/linker DNA junction [Nikitina 2013]; isozyme Nuc1 is active with genomic DNA extracted from Staphylococcus aureus, Listeria monocytogenes, and Salmonella, herring sperm DNA, plasmid DNA pNucc from Staphylococcus aureus and pBR122 from Escherichia coli, and RNA from Staphylococcus aureus, substrate specificity of the recombinant nuclease, overview [Hu 2013]
Substrates and products in Staphylococcus aureus: isozyme Nuc2 is active with genomic DNA extracted from Staphylococcus aureus, Listeria monocytogenes, and Salmonella, herring sperm DNA, plasmid DNA pNucc from Staphylococcus aureus and pBR122 from Escherichia coli, and RNA from Staphylococcus aureus, substrate specificity of the recombinant nuclease, overview [Hu 2013]; the wild-type and truncated mutant isozyme Nuc2 degrades several nucleotide substrates, including Staphylococcus aureus genomic DNA, eukaryotic salmon sperm DNA, double-stranded plasmid DNA, and single-stranded DNA [Kiedrowski 2014]; enzyme detection based on peptide-bridged energy transfer between mercaptoacetic acid capped CdSe/ZnS quantum dots and dye-labeled ROX-modified 20-mer single-stranded DNA containing AT-rich regions, overview [Chen 2012]
Metals and ions in Staphylococcus aureus: Ca2+ (required) [Alexander 1961, Reddi 1967, Anfinsen 1971, Guisan 1981, Cozzone 1983, Wang 1990, Berends 2010]; Cu2+ (minimal activation if Ca2+ is replaced by Cu2+) [Anfinsen 1971]; Fe2+ (minimal activation if Ca2+ is replaced by Fe2+) [Anfinsen 1971]; Sr2+ (DNase but no RNase activity if Ca2+ is replaced Sr2+) [Anfinsen 1971]; Ca2+ [Chouayekh 2009]; Ca2+ (activity is Ca2+ dependent, 10 mM are included in assay buffer) [Zhou 2010]; Mg2+ (required) [Berends 2010]; Ca2+ (activates to 120% of initial activity at 0.05 mM) [Hu 2013]; Co2+ (activates slightly at 5 mM) [Hu 2013]; Mg2+ (activates to 120% of initial activity at 0.5 mM) [Hu 2013]; isozyme Nuc1 only exhibits a very small increase in thermonuclease activity in the presence of Ca2+ (0.05 mM), Mg2+ (0.05 mM), Co2+ (0.5 mM) and Ni2+ (0.05 mM) [Hu 2013]; Ni2+ (activates slightly at 0.05 mM) [Hu 2013]; isozyme Nuc2 activity is cation-dependent [Kiedrowski 2014]
Activators (+) in Staphylococcus aureus: 2-mercaptoethanol [Hu 2013]; dithiothreitol [Hu 2013]; DTT (163.4% of initial isozyme Nuc1 activity at 1 mM) [Hu 2013]; Triton X-100 [Hu 2013]; Triton X-100 (210.5% of initial isozyme Nuc1 activity at 1%) [Hu 2013]; Tween-20 [Hu 2013]; Urea [Hu 2013]
Inhibitors (-) in Staphylococcus aureus: Ca2+ (competitive) [Anfinsen 1971]; Cu2+ (competitive) [Anfinsen 1971]; Hg2+ (competitive) [Anfinsen 1971]; Mononucleotides (with 5'-phosphate end group) [Anfinsen 1971]; oligonucleotides (with 5'-phosphate end group) [Anfinsen 1971]; Zn2+ (competitive) [Anfinsen 1971]; thymidine 3',5'-bisphosphate (competitive) [Wang 1990]; adenosine 3',5'-diphosphate (able to induce folding of mutant proteins into the native state) [Onitsuka 2008]; Co2+ (isozyme Nuc1 shows 79% activity at 5 mM concentration) [Hu 2013]; EDTA [Hu 2013]; Mn2+ (isozyme Nuc1 activity drops sharply at 5 mM concentration; isozyme Nuc2 activity decreases with an increase in Mn2+ concentration) [Hu 2013]; Nuc2 shows weaker activity, lower thermostability and different sensitivity to Zn2+ and Mn2+, and in the presence of EDTA or SDS compared with Nuc1, which is consistent with differences in the sequence pattern and structure predicted; Nuc2 shows weaker activity, lower thermostability and different sensitivity to Zn2+ and Mn2+, and in the presence of EDTA or SDS compared with Nuc1, which is consistent with differences in the sequence pattern and structure predicted [Hu 2013]; SDS [Hu 2013]; Zn2+ (isozyme Nuc1 activity drops sharply at 5 mM concentration; isozyme Nuc2 activity decreases with an increase in Zn2+ concentration) [Hu 2013]
KM in Staphylococcus aureus: 1250 microg DNA/ml, construct phlbA-sp usp45-nuc, promotor phlbA, lactococcal signal peptide Usp45: sp usp45 [Chouayekh 2009]; 430 microg DNA/ml, construct pusp45-sp usp45-nuc, promoter: pusp45, lactococcal signal peptide Usp45: sp usp45 [Chouayekh 2009]; P117G/H124L/S128A mutant enzyme thermodynamics, overview [Pais 2012]
Specific activity in Staphylococcus aureus: antiviral efficacy: in PK-15/Cap-SNase cells and normal PK-15 cells, infected with the classical swine fever virus Shimen strain, the virus titer produced by PK-15/Cap-SNase cells is 100 times lower than that of normal PK-15 cells 5 days after infection, after 6 days, a greater antiviral effect is observed in the PK15/Cap-SNase cells which produced a virus titer that is 3500times lower than the control [Zhou 2010]; the activity of the 5 microl cell lysate containing Cap-SNase is similar to that of 0.5 pg of a standard preparation of SNase, while the linearized plasmid DNA can not be digested when removing Ca2+ by EDTA treatment, indicating that the expressed Cap-SNase retains a good Ca2+-dependent nuclease activity [Zhou 2010]; 2000 µmol/min/mg (purified recombinant enzyme, pH and temperature not specified in the publication) [Tremillon 2010]
Function in Staphylococcus aureus: MNase mapping of the enhancer chromatin structure in the Drosophila melanogaster embryo to analyse chromatin structure in a developmental setting, and identification of structural changes on a cis-regulatory element targeted by the Knirps repressor, method development and optimization, overview [Li 2010]; physiological function (Staphylococcus aureus nuclease mediates resistance against entrapment and killing within neutrophil extracellular traps, which consist of a nuclear DNA backbone associated with antimicrobial peptides, histones and proteases that provide a matrix to entrap and kill various microbes. Promoting role of Staphylococcus aureus nuclease in neutrophil extracellular traps degradation and virulence in a murine respiratory tract infection model, overview. Staphylococcus aureus nuclease facilitates evasion from neutrophil extracellular trap entrapment, and mediates resistance against extracellular killing by neutrophils) [Berends 2010]; malfunction (when the nuc1 gene is knocked out, the ability of Staphylococcus aureus strains to form a biofilm significantly increased) [Tang 2011]; physiological function (staphylococcal nuclease is an important virulence factor of Staphylococcus aureus. Biofilm development can be prevented in staphylococcal nuclease-producing strains of Staphylococcus aureus, direct relationship between staphylococcal nuclease production and the prevention of biofilm development, overview. Staphylococcal nuclease affects biofilm formation by other bacteria, such as Pseudomonas aeruginosa and Staphylococcus epidermis. Only bacterial strains that do not possess the nuc1 gene are able to form biofilms) [Tang 2011]; enzyme tryptophan fluorescence spectra, fluorescence measurements of protein unfolding under pressure, high-pressure fluorescence spectroscopy and single value decomposition analysis, overview [Wang 2012]; the fluorescence detected guanidine hydrochloride equilibrium denaturation of wild-type staphylococcal nuclease does not fit a three-state unfolding model, overview. Method evaluation to distinguish a two-state from a three-state denaturation [Talla 2013]; malfunction (mutations of either or both of the nuclease genes nuc1 and nuc2 result in an enhanced capacity to form a biofilm, mutation of nuc2 also has an impact on the ability of a sarA mutant to form a biofilm, at least in the absence of coating with plasma proteins. The susceptibility to daptomycin is reduced in the mutants) [Beenken 2012]
Function in Staphylococcus aureus: malfunction (mutations of either or both of the nuclease genes nuc1 and nuc2 result in an enhanced capacity to form a biofilm. The susceptibility to daptomycin is reduced in the mutants) [Beenken 2012]; metabolism (extracellular DNA promotes biofilm formation in Staphylococcus aureus and, conversely, extracellular nucleases limit the ability to form a biofilm) [Beenken 2012]; physiological function (extracellular nucleases limit the ability to form a biofilm. The role of extracellular nucleases under in vitro versus in vivo conditions differ) [Beenken 2012]; physiological function (the nuc gene necoding Staphylococcus aureus nuclease is under the control of the SaeRS two-component system, which is a major regulator of Staphylococcus aureus virulence determinants, the enzyme is an SaeRS-dependent virulence factor. With community-associated methicillin-resistant Staphylococcus aureus in a mouse model of peritonitis, in vivo expression of Nuc activity in an SaeRS-dependent manner is observed and determination of Nuc as a virulence factor that is important for in vivo survival, confirming the enzyme's role as a contributor to invasive disease. The enzyme contributes to pathogen survival during invasive disease) [Olson 2013]; physiological function (the MNase digestion of nucleosomes assembled on a strong nucleosome positioning sequence, Widom's clone 601, releases nucleosome cores whose sizes are strongly affected by the linker DNA sequence) [Nikitina 2013]; physiological function (major role for isozyme Nuc1 in terms of thermonuclease activity) [Hu 2013]; sequence and structure comparisons of isozymes Nuc1 and Nuc2, overview [Kiedrowski 2014]; physiological function (isozyme Nuc2 is detrimental to Staphylococcus aureus biofilms, purified isozyme Nuc2 prevents biofilm formation in vitro and modestly decreases biomass in dispersal experiments) [Kiedrowski 2014]; mannosylglycerate preferentially affects specific structural elements of the P117G/H124L/S128A mutant enzyme, structure analysis, overview [Pais 2012]; the introduction of internal cavities into different subdomains affects local stability, flexibility, and dynamics of the enzyme, NMR spectroscopy under atmospheric and high pressure, H/D exchange and molecular dynamics simulations of wild-type and mutant enzymes, overview. Responses to the creation of cavities cannot be anticipated from global thermodynamic stability or crystal structures, they depend on the local structural and energetic context of the substitutions [Roche 2013]
Expression in Staphylococcus aureus: SaeRS is required for expression of the nuc gene [Olson 2013]
Localisation in Staphylococcus aureus: extracellular [Alexander 1961, Taniuchi 1966, Cotton 1971, Cozzone 1983, Vakil 1984, He 2013, Hu 2013]; cell surface bound [Okabayashi 1974]; extracellular (the enzyme is secreted) [Tremillon 2010]; extracellular (Staphylococcus aureus produces at least two extracellular nucleases) [Beenken 2012]; plasma membrane (the isozyme Nuc2 is membrane-bound with the C-terminus facing the extracellular environment, indicating it is a signal-anchored Type II membrane protein) [Kiedrowski 2014]
Source tissue in Staphylococcus aureus: embryo [Li 2010]; commercial preparation [Chen 2012]
Variants in Staphylococcus aureus: P117A [Hynes 1994]; P117G [Hynes 1994]; P117T [Hynes 1994]; G79S/H124LC80-C116 (effects on the stability and conformation of the folded protein) [Hinck 1996]; H124LC77-C118 (effects on the stability and conformation of the folded protein) [Hinck 1996]; H124LC79-C118 (effects on the stability and conformation of the folded protein) [Hinck 1996]; H124LC80-C116 (effects on the stability and conformation of the folded protein) [Hinck 1996]; P11A/P31A/P42A/P47T/P56A/P117G (proline free mutant, conformationally different from wild type protein, 1.4% of wild type activity) [Shan 2007]; P47G/P117G/H124L/W140H (tryptophan-free mutant used for the insertion of a unique tryptophan at positions 15, 27, 61, 76, 91, 102, and 121, mutant enzymes used to study the enzyme folding kinetics, variants are destabilized but maintain the ability to refold in the native-like structure) [Maki 2007]; T62C designed for the insertion of a cysteine reactive label [Sienkiewicz 2007]; T62P (highly destabilized variant of enzyme, exists in the unfolded state over a wide pH-range, can be fully refolded to the native folding by addition of osmolytes) [Fitzkee 2008]; DELTA140-149 (deletion of the 10 C-terminal residues, mutant proteins are in a non-native or disordered state under physiological conditions, folding is induced by addition of an inhibitor or substrate) [Onitsuka 2008]; INS33A34 (insertion of an alanine between residues 33 and 34, mutant proteins are in a non-native or disordered state under physiological conditions, folding is induced by addition of an inhibitor or substrate) [Onitsuka 2008]; K45C (insertion of a cysteine to enable labeling with thiol reactive ligands, e.g. 5,5'-dithiobis-2-nitrobenzoic acid, CD-spectra of wild type enzyme, mutant and mutant with 5,5'-dithiobis-2-nitrobenzoic acid label indicate, that the protein have very similar secondary structures) [Chow 2008]; generation of six single mutations were made in a highly stable triple mutant of nucleasemost nuclease, the mutants do not denature by a three-state mechanism, modeling, overview [Spencer 2013]; P117G,/H124L/S128A (site-directed mutagenesis, a highly stable triple mutant) [Spencer 2013]; V66F/P117G,/H124L/S128A (site-directed mutagenesis of the highly stable triple mutant P117G,/H124L/S128A, thermodynamic stability during guanidine hydrochloride denaturation of mutants is compared) [Spencer 2013]; V66G/P117G,/H124L/S128A (site-directed mutagenesis of the highly stable triple mutant P117G,/H124L/S128A, thermodynamic stability during guanidine hydrochloride denaturation of mutants is compared) [Spencer 2013]
Variants in Staphylococcus aureus: V66N/P117G,/H124L/S128A (site-directed mutagenesis of the highly stable triple mutant P117G,/H124L/S128A, thermodynamic stability during guanidine hydrochloride denaturation of mutants is compared) [Spencer 2013]; V66Q/P117G,/H124L/S128A (site-directed mutagenesis of the highly stable triple mutant P117G,/H124L/S128A, thermodynamic stability during guanidine hydrochloride denaturation of mutants is compared) [Spencer 2013]; V66S/P117G,/H124L/S128A (site-directed mutagenesis of the highly stable triple mutant P117G,/H124L/S128A, thermodynamic stability during guanidine hydrochloride denaturation of mutants is compared) [Spencer 2013]; V66T/P117G,/H124L/S128A (site-directed mutagenesis of the highly stable triple mutant P117G,/H124L/S128A, thermodynamic stability during guanidine hydrochloride denaturation of mutants is compared) [Spencer 2013]; V66Y/P117G,/H124L/S128A (site-directed mutagenesis of the highly stable triple mutant P117G,/H124L/S128A, thermodynamic stability during guanidine hydrochloride denaturation of mutants is compared) [Spencer 2013]; generation of a nuc1/nuc2 double deletion mutant [Hu 2013]; the enzyme is fused in a chimeric protein to artificial zinc-finger protein, which inhibits virus DNA replication in planta and in 293H cells by blocking binding of a viral replication protein to its replication origin. The resulting hybrid nuclease AZP-SNase cleaves its target DNA plasmid efficiently and sequence-specifically in vitro, and expressed in cells, it inhibits human papillomavirus HPV-18 DNA replication cleaving an HPV-18 ori plasmid around its binding site, overview [Mino 2013]; construction of nuc1 and nuc1/nuc2 deletion mutant strains [Kiedrowski 2014]; four chimeric His-tagged fusion proteins are constructed by splicing together: 1. the N-terminal Nuc secretion signal or NucB leader to the Nuc2 C-terminal active domain, or 2. the N-terminal Nuc2 membrane anchor to the NucA and NucB C-terminal active domains, construction of nuc2 and nuc1/nuc2 deletion mutant strains [Kiedrowski 2014]; P117G/H124L/S128A (site-directed mutagenesis) [Pais 2012]; F34A site-directed mutagenesis [Roche 2013]; I92A site-directed mutagenesis, the mutant shows similar global stability like the wild-type enzyme [Roche 2013]; L103A site-directed mutagenesis, the mutant shows similar global stability like the wild-type enzyme [Roche 2013]; L125A site-directed mutagenesis, the mutant shows similar global stability like the wild-type enzyme [Roche 2013]

References:
[Alexander 1961] Alexander, M.; Heppel, L.A.; Hurwitz, J. The purification and properties of micrococcal nuclease (1961), J. Biol. Chem., 236, 3014-3019.
[Reddi 1967] Reddi, K.K. Micrococcal nuclease (1967), Methods Enzymol., 12, 257-262.
[Sulkowski 1966] Sulkowski, E.; Laskowski, M. Phosphatase-free crystalline micrococcal nuclease (1966), J. Biol. Chem., 241, 4386-4388.
[Taniuchi 1966] Taniuchi, H.; Anfinsen, C.B. The amino acid sequence of an extracellular nuclease of Staphylococcus aureus (1966), J. Biol. Chem., 241, 4366-4385.
[Cotton 1971] Cotton, F.A.; Hazen, E.E. Staphylococcal nuclease x-ray structure (1971), The Enzymes, 3rd Ed. (Boyer, P. D. , ed. ), 4, 153-175.
[Anfinsen 1971] Anfinsen, C.B; Cuatrecasas, P.; Taniuchi, H. Staphylococcal nuclease chemical properties and catalysis (1971), The Enzymes, 3rd Ed. (Boyer, P. D. , ed. ), 4, 177-204.
[Okabayashi 1974] Okabayashi, K.; Mizuno, D. Surface-bound nuclease of Staphylococcus aureus: localization of the enzyme (1974), J. Bacteriol., 117, 215-221.
[Wilchek 1974] Wilchek, M.; Gorecki, M. Purification of nucleases (1974), Methods Enzymol., 34, 492-496.
[Guisan 1981] Guisan, J.M.; Ballesteros, A. Hydrolysis of nucleic acids by sepharose-micrococcal endonuclease (1981), Enzyme Microb. Technol., 3, 313-320.
[Cozzone 1983] Cozzone, P.J.; Kaptein, R. Staphylococcal nuclease and its complexes with nucleotidic inhibitors. A Foto-CIDNP study of aromatic residues exposure (1983), FEBS Lett., 155, 55-60.
[Vakil 1984] Vakil, B.V.; Ramakrishnan, N.; Pradhan, D.S. Identification of a heat-labile cellular nuclease in Staphylococcus aureus with properties similar to the extracellular nuclease (EC 3.1.4.7) (1984), Arch. Microbiol., 139, 240-244.
[Cecchini 1988] Cecchini, D.J.; Lin Guan, K.; Giese, R.W. Staphylococcal nuclease high-performance liquid chromatographic characterization of diaminooctane-modified DNA and its biotin and fluorescein derivatives (1988), J. Chromatogr., 444, 97-106.
[Wang 1990] Wang, M.J.; Gegenheimer, P. Substrate masking: binding of RNA by EGTA-inactivated micrococcal nuclease results in artifactual inhibition of RNA processing reactions (1990), Nucleic Acids Res., 18, 6625-6631.
[Fink 1993] Fink, A.L.; Calciano, L.J.; Goto, Y.; Nishimura, M.; Swedberg, S.A. Characterization of the stable, acid-induced, molten globule-like state of staphylococcal nuclease (1993), Protein Sci., 2, 1155-1160.
[Libson 1994] Libson, A.M.; Gittis, A.G.; Lattman, E.E. Crystal structures of the binary Ca2+ and pdTp complexes and the ternary complex of the Asp21-->Glu mutant of staphylococcal nuclease. Implications for catalysis and ligand binding (1994), Biochemistry, 33, 8007-8016.
[Xie 1994] Xie, D.; Fox, R.; Freire, E. Thermodynamic characterization of an equilibrium folding intermediate of staphylococcal nuclease (1994), Protein Sci., 3, 2175-2184.
[Eftink 1996] Eftink, M.R.; Ionescu, R.; Ramsay, G.D.; Wong, C.Y.; Wu, J.Q.; Maki, A.H. Thermodynamics of the unfolding and spectroscopic properties of the V66W mutant of staphylococcal nuclease and its 1-136 fragment (1996), Biochemistry, 35, 8084-8094.
[Wall 1997] Wall, M.E.; Ealick, S.E.; Gruner, S.M. Three-dimensional diffuse x-ray scattering from crystals of staphylococcal nuclease (1997), Proc. Natl. Acad. Sci. USA, 94, 6180-6184.
[Uversky 1998a] Uversky, V.N.; Fink, A.L. Structural properties of staphylococcal nuclease (1998), Biochemistry, 63, 463-469.
[Hynes 1994] Hynes, T.R.; Hodel, A.; Fox, R.O. Engineering alternative beta-turn types in staphylococcal nuclease (1994), Biochemistry, 33, 5021-5030.
[Creighton 1994] Creighton, T.E.; Shortle, D. Electrophoretic characterization of the denaturated states of staphylococcal nuclease (1994), J. Mol. Biol., 242, 670-682.
[Hinck 1996] Hinck, A.P.; Truckses, D.M.; Markley, J.L. Engineered disulfide bonds in staphylococcal nuclease: Effects on the stability and conformation of the folded protein (1996), Biochemistry, 35, 10328-10338.
[Yuanhe 1997] Yuanhe, L.; Zhaojie, L.; Guozhong, J. Overexpression, purification of poly-his-nuclease R and its potential use (1997), Biotechnol. Tech., 11, 729-732.
[Uversky 1998b] Uversky, V.N.; Karnoup, A.S.; Segel, D.J.; Seshadri, S.; Doniach, S.; Fink, A.L. Anion-induced folding of staphylococcal nuclease: characterization of multiple equilibrium partially folded intermediates (1998), J. Mol. Biol., 278, 879-894.
[Faria 2004] Faria, T.Q.; Lima, J.C.; Bastos, M.; Macanita, A.L.; Santos, H. Protein stabilization by osmolytes from hyperthermophiles: effect of mannosylglycerate on the thermal unfolding of recombinant nuclease a from Staphylococcus aureus studied by picosecond time-resolved fluorescence and calorimetry (2004), J. Biol. Chem., 279, 48680-48691.
[Shan 2007] Shan, L.; Tong, Y.; Xie, T.; Wang, M.; Wang, J. Restricted backbone conformational and motional flexibilities of loops containing peptidyl-proline bonds dominate the enzyme activity of staphylococcal nuclease (2007), Biochemistry, 46, 11504-11513.
[Maki 2007] Maki, K.; Cheng, H.; Dolgikh, D.A.; Roder, H. Folding kinetics of staphylococcal nuclease studied by tryptophan engineering and rapid mixing methods (2007), J. Mol. Biol., 368, 244-255.
[Sienkiewicz 2007] Sienkiewicz, A.; Vileno, B.; Pierzchala, K.; Czuba, M.; Marcoux, P.; Graczyk, A.; Fajer, P.G.; Forro, L. Oxidative stress-mediated protein conformation changes: ESR study of spin-labelled staphylococcal nuclease (2007), J. Phys. Condens. Matter, 19, 285201/1-285201/13.
[Fitzkee 2008] Fitzkee, N.C.; Garcia-Moreno E.B. Electrostatic effects in unfolded staphylococcal nuclease (2008), Protein Sci., 17, 216-227.
[Onitsuka 2008] Onitsuka, M.; Kamikubo, H.; Yamazaki, Y.; Kataoka, M. Mechanism of induced folding: Both folding before binding and binding before folding can be realized in staphylococcal nuclease mutants (2008), Proteins, 72, 837-847.
[Chow 2008] Chow, C.Y.; Wu, M.C.; Fang, H.J.; Hu, C.K.; Chen, H.M.; Tsong, T.Y. Compact dimension of denatured states of staphylococcal nuclease (2008), Proteins, 72, 901-909.
[Chouayekh 2009] Chouayekh, H.; Serror, P.; Boudebbouze, S.; Maguin, E. Highly efficient production of the staphylococcal nuclease reporter in Lactobacillus bulgaricus governed by the promoter of the hlbA gene (2009), FEMS Microbiol. Lett., 293, 232-239.
[Volkening 2009] Volkening, J.D.; Spatz, S.J. Purification of DNA from the cell-associated herpesvirus Mareks disease virus for 454 pyrosequencing using micrococcal nuclease digestion and polyethylene glycol precipitation (2009), J. Virol. Methods, 157, 55-61.
[Kwon 2009] Kwon, S.R.; Kang, Y.J.; Lee, D.J.; Lee, E.H.; Nam, Y.K.; Kim, S.K.; Kim, K.H. Generation of Vibrio anguillarum Ghost by Coexpression of PhiX 174 Lysis E gene and Staphylococcal Nuclease A Gene (2009), Mol. Biotechnol., 42, 154-159.
[Zhou 2010] Zhou, B.; Liu, K.; Wei, J.C.; Mao, X.; Chen, P.Y. Inhibition of replication of classical swine fever virus in a stable cell line by the viral capsid and Staphylococcus aureus nuclease fusion protein (2010), J. Virol. Methods, 167, 79-83.
[Wang 2011] Wang, C.C.; Tsong, T.Y.; Hsu, Y.H.; Marszalek, P.E. Inhibitor binding increases the mechanical stability of staphylococcal nuclease (2011), Biophys. J., 100, 1094-1099.
[Li 2010] Li, L.; Arnosti, D. Fine mapping of chromatin structure in Drosophila melanogaster embryos using micrococcal nuclease (2010), Fly, 4, 213-215.
[Berends 2010] Berends, E.T.; Horswill, A.R.; Haste, N.M.; Monestier, M.; Nizet, V.; von Koeckritz-Blickwede, M. Nuclease expression by Staphylococcus aureus facilitates escape from neutrophil extracellular traps (2010), J. Innate Immun., 2, 576-586.
[Tremillon 2010] Tremillon, N.; Issaly, N.; Mozo, J.; Duvignau, T.; Ginisty, H.; Devic, E.; Poquet, I. Production and purification of staphylococcal nuclease in Lactococcus lactis using a new expression-secretion system and a pH-regulated mini-reactor (2010), Microb. Cell Fact., 9, 37.
[Tang 2011] Tang, J.; Kang, M.; Chen, H.; Shi, X.; Zhou, R.; Chen, J.; Du, Y. The staphylococcal nuclease prevents biofilm formation in Staphylococcus aureus and other biofilm-forming bacteria (2011), Sci. China Life Sci., 54, 863-869.
[Peng 2014] Peng, Y.; Jiang, J.; Yu, R. Label-free and sensitive detection of micrococcal nuclease activity using DNA-scaffolded silver nanoclusters as a fluorescence indicator (2014), Anal. Methods, 6, 4090-4094.
[Wang 2012] Wang, S.; Tate, M.W.; Gruner, S.M. Protein crowding impedes pressure-induced unfolding of staphylococcal nuclease (2012), Biochim. Biophys. Acta, 1820, 957-961.
[Talla 2013] Talla, D.; Stites, W.E. The fluorescence detected guanidine hydrochloride equilibrium denaturation of wild-type staphylococcal nuclease does not fit a three-state unfolding model (2013), Biochimie, 95, 1386-1393.
[Spencer 2013] Spencer, D.; Bertrand, G.M.; Stites, W.E. The pH dependence of staphylococcal nuclease stability is incompatible with a three-state denaturation model (2013), Biophys. Chem., 180-181, 86-94.
[He 2013] He, Y.; Xiong, L.H.; Xing, X.J.; Tang, H.W.; Pang, D.W. An ultra-high sensitive platform for fluorescence detection of micrococcal nuclease based on graphene oxide (2013), Biosens. Bioelectron., 42, 467-473.
[Beenken 2012] Beenken, K.E.; Spencer, H.; Griffin, L.M.; Smeltzer, M.S. Impact of extracellular nuclease production on the biofilm phenotype of Staphylococcus aureus under in vitro and in vivo conditions (2012), Infect. Immun., 80, 1634-1638.
[Olson 2013] Olson, M.E.; Nygaard, T.K.; Ackermann, L.; Watkins, R.L.; Zurek, O.W.; Pallister, K.B.; Griffith, S.; Kiedrowski, M.R.; Flack, C.E.; Kavanaugh, J.S.; Kreiswirth, B.N.; Horswill, A.R.; Voyich, J.M. Staphylococcus aureus nuclease is an SaeRS-dependent virulence factor (2013), Infect. Immun., 81, 1316-1324.
[Allan 2012] Allan, J.; Fraser, R.M.; Owen-Hughes, T.; Keszenman-Pereyra, D. Micrococcal nuclease does not substantially bias nucleosome mapping (2012), J. Mol. Biol., 417, 152-164.
[Nikitina 2013] Nikitina, T.; Wang, D.; Gomberg, M.; Grigoryev, S.A.; Zhurkin, V.B. Combined micrococcal nuclease and exonuclease III digestion reveals precise positions of the nucleosome core/linker junctions: implications for high-resolution nucleosome mapping (2013), J. Mol. Biol., 425, 1946-1960.
[Hu 2013] Hu, Y.; Meng, J.; Shi, C.; Hervin, K.; Fratamico, P.M.; Shi, X. Characterization and comparative analysis of a second thermonuclease from Staphylococcus aureus (2013), Microbiol. Res., 168, 174-182.
[Erlkamp 2014] Erlkamp, M.; Grobelny, S.; Winter, R. Crowding effects on the temperature and pressure dependent structure, stability and folding kinetics of Staphylococcal nuclease (2014), Phys. Chem. Chem. Phys., 16, 5965-5976.
[Mino 2013] Mino, T.; Mori, T.; Aoyama, Y.; Sera, T. Gene- and protein-delivered zinc finger-staphylococcal nuclease hybrid for inhibition of DNA replication of human papillomavirus (2013), PLoS ONE, 8, e56633.
[Kiedrowski 2014] Kiedrowski, M.R.; Crosby, H.A.; Hernandez, F.J.; Malone, C.L.; McNamara, J.O.; Horswill, A.R. Staphylococcus aureus Nuc2 is a functional, surface-attached extracellular nuclease (2014), PLoS ONE, 9, e95574.
[Pais 2012] Pais, T.M.; Lamosa, P.; Matzapetakis, M.; Turner, D.L.; Santos, H. Mannosylglycerate stabilizes staphylococcal nuclease with restriction of slow beta-sheet motions (2012), Protein Sci., 21, 1126-1137.
[Roche 2013] Roche, J.; Caro, J.A.; Dellarole, M.; Guca, E.; Royer, C.A.; Garcia-Moreno, B.E.; Garcia, A.E.; Roumestand, C. Structural, energetic, and dynamic responses of the native state ensemble of staphylococcal nuclease to cavity-creating mutations (2013), Proteins, 81, 1069-1080.
[Chen 2012] Chen, Y.; Wang, L.; Jiang, W. Micrococcal nuclease detection based on peptide-bridged energy transfer between quantum dots and dye-labeled DNA (2012), Talanta, 97, 533-538.